A lipid-related gene of Macaca mulatta (LIPID MAPS Proteome Database).

GO function: transferase activity, transferring acyl groups other than amino-acyl groups (IEA)
Domains: Diacylglycerol acyltransferase

Together, these records describe AWAT1, acyl-CoA wax alcohol acyltransferase 1 (Macaca mulatta).